# Hey1 (hairy/enhancer-of-split related with YRPW motif 1)

Organism: Mus musculus
Source: TRRUST v2
Content: regulatory links found by sentence-based text mining and checked by hand

Activated targets (1):
- Runx2 (runt related transcription factor 2): PMID 18986983

Repressed targets (5):
- Gata4 (GATA binding protein 4): PMID 16199874
- Gata6 (GATA binding protein 6): PMID 16199874
- Id1 (inhibitor of DNA binding 1, HLH protein): PMID 14739937
- Nppa (natriuretic peptide type A): PMID 16199874
- Olig2 (oligodendrocyte transcription factor 2): PMID 24425046
